Organism: Pseudomonas aeruginosa PAO1
Source: PAMDB

Proteins
low specificity l-threonine aldolase (ltaA, PA5413)

Metabolites
L-threonine; acetaldehyde; glycine

Pathway: glycine biosynthesis IV (GLYSYN-THR-PWY)